Curated chemical-gene interactions, Comparative Toxicogenomics Database
Organism: Homo sapiens

Effects on cell and tissue processes:
- the compound affects regulation of blood pressure, in Cardiovascular System (PMID 17309447)
- the compound results in increased vasodilation, in Cardiovascular System (PMID 17309447)

Compound: soybean oil, phospholipid emulsion (MeSH C545823)
